Relations of Homo sapiens CTSF in Comparative Toxicogenomics Database, through Pathway Commons
Pathway Commons computed the links between genes from records about chemicals. Many just mean that two genes share a chemical or a treatment in the cited papers.

CTSF has its expression controlled by INS [PMID 28628672]; TGFB1 [PMID 30165855].
CTSF is affected by 17beta-estradiol [PMID 23019147, 30165855, 31614463]; 2-methylcholine [PMID 21179406]; 3-isobutyl-1-methyl-7H-xanthine [PMID 28628672]; CGP 52608 [PMID 28238834]; Copper [PMID 30911355]; Yessotoxin [PMID 30679557]; aflatoxin B1 [PMID 27153756, 30157460]; all-trans-retinoic acid [PMID 23724009]; benzo[a]pyrene [PMID 27901495]; bis(2-ethylhexyl) phthalate [PMID 31163220]; bisphenol A [PMID 25181051, 28628672, 29275510]; chelator [PMID 30911355]; cisplatin [PMID 27392435]; dexamethasone [PMID 28628672]; doxorubicin [PMID 29803840]; indometacin [PMID 28628672]; nickel atom [PMID 25583101]; nickel sulfate [PMID 22714537]; rotenone [PMID 29955902]; silicon dioxide [PMID 25895662]; sodium arsenite [PMID 22714537]; temozolomide [PMID 31758290]; testosterone [PMID 33359661]; torkinib [PMID 30679557]; valproic acid [PMID 29154799].
CTSF is in a complex with RORA.